Pathway: tetrahydrofolate interconversion
Organism: Lactobacillus helveticus (strain DPC 4571)

Class: One-carbon metabolism

Member: Bifunctional protein FolD, gene folD1 (lhv_1415), UniProt A8YVX0, EC 1.5.1.5, 3.5.4.9
  (6R)-5,10-methylene-5,6,7,8-tetrahydrofolate + NADP(+) = (6R)-5,10-methenyltetrahydrofolate + NADPH [RHEA:22812]
  (6R)-5,10-methenyltetrahydrofolate + H2O = (6R)-10-formyltetrahydrofolate + H(+) [RHEA:23700]
  Function: Catalyzes the oxidation of 5,10-methylenetetrahydrofolate to 5,10-methenyltetrahydrofolate and then the hydrolysis of 5,10-methenyltetrahydrofolate to 10-formyltetrahydrofolate.
  Evidence for the pathway: by sequence model
